IRAK1 (Homo sapiens): relations recorded in HumanCyc
These relations were computed from reaction records, so a cited paper may support only one of the underlying steps.

IRAK1 catalyses a step that follows the step catalysed by OGA [PMID 11788610].